L-histidine degradation into L-glutamate in Caldanaerobacter subterraneus subsp. tengcongensis (strain DSM 15242 / JCM 11007 / NBRC 100824 / MB4) (Thermoanaerobacter tengcongensis)

Class: Amino-acid degradation

Sub-pathway: N-formimidoyl-L-glutamate from L-histidine
Step 1 of 3: Histidine ammonia-lyase, gene hutH (TTE0844), UniProt Q8RBH4, EC 4.3.1.3
  L-histidine = trans-urocanate + NH4(+) [RHEA:21232]
  Location: Cytoplasm
  Evidence for the pathway: by sequence model
Step 2 of 3: Urocanate hydratase, gene hutU (TTE0449), UniProt Q8RCH9, EC 4.2.1.49
  4-imidazolone-5-propanoate = trans-urocanate + H2O [RHEA:13101]
  Cofactors: NAD(+)
  Location: Cytoplasm
  Evidence for the pathway: by sequence model
Step 3 of 3: Imidazolonepropionase, gene hutI (TTE0451), UniProt Q8RCH7, EC 3.5.2.7
  4-imidazolone-5-propanoate + H2O = N-formimidoyl-L-glutamate [RHEA:23660]
  Cofactors: Zn(2+), Fe(3+)
  Location: Cytoplasm
  Evidence for the pathway: by sequence model
